3,7-dihydroxy-12-oxocholanoic acid
Mus musculus, Comparative Toxicogenomics Database, MeSH C025576

Effects on cell and tissue processes:
- [Methamphetamine results in decreased regulation of bile acid metabolic process] which results in decreased abundance of 3,7-dihydroxy-12-oxocholanoic acid, in Cecum (PMID 35688268)
- [obeticholic acid results in decreased regulation of bile acid metabolic process] which results in decreased abundance of 3,7-dihydroxy-12-oxocholanoic acid, in Cecum (PMID 35688268)
